Reaction: thiamin monophosphate phosphohydrolase
KEGG reaction R02135

Equation
Thiamin monophosphate + H2O <=> Thiamine + Orthophosphate

Compounds
- H2O (C00001, H2O)
- Orthophosphate (C00009, H3PO4)
- Thiamine (C00378, C12H17N4OS)
- Thiamin monophosphate (C01081, C12H18N4O4PS)

Substrate-product pairs
- Thiamine / Thiamin monophosphate (RC00017)

Pathways
- Thiamine metabolism (map00730)
- Metabolic pathways (map01100)
- Biosynthesis of cofactors (map01240)

Modules
- Thiamine biosynthesis, plants, AIR (+ NAD+) => TMP/thiamine/TPP (M00897)
- Thiamine biosynthesis, pyridoxal-5P => TMP/thiamine/TPP (M00898)

Enzymes
- alkaline phosphatase (EC 3.1.3.1)
- thiamine phosphate phosphatase (EC 3.1.3.100)
- acid phosphatase (EC 3.1.3.2)

Orthologs
- alkaline phosphatase (ALP, phoA, K01077): human ALPI, ALPL, ALPP, ALPG; budding yeast PHO8; E. coli phoA
- acid phosphatase (PHO, K01078): budding yeast PHO3, DIA3
- ribosome biogenesis GTPase / thiamine phosphate phosphatase (rsgA, engC, K06949): Arabidopsis emb1688; E. coli rsgA
- low molecular weight phosphotyrosine protein phosphatase (ACP1, K14394): human ACP1; budding yeast LTP1
- thiamine phosphate phosphatase / amino-HMP aminohydrolase (TH2, K22911): Arabidopsis AT5G32470
- repressible acid phosphatase (PHO5_11_12, K23458): budding yeast PHO11, PHO5, PHO12

Cross-references
- RHEA: 47951
